Treating non-small cell lung cancer by targeting the PI3K signaling pathway
Treating non-small cell lung cancer by targeting the PI3K signaling pathway. Lin Jiang, et al. Chin Med J (Engl). 2022 Jun 5;135(11):1272-1284. PMC9433080, F1

PI3K pathway and its role in the occurrence and development of NSCLC. AKT: Protein kinase B; BAD: Bcl-xL/Bcl-2 associated death promoter; CASP: Caspase; CHEK1: Checkpoint kinase 1; FOXO: Forkhead box O; GPCR: G protein-coupled receptor; GSK3: Glycogen synthesis kinase 3; HIF-1: Hypoxia-inducible factor 1; IκB: Inhibitor of nuclear factor kappa-B; IKK: Inhibitor of nuclear factor kappa-B kinase; MDM2: Murine double minute 2; mTORC: Mammalian target of rapamycin complex; NF-κB: Nuclear factor kappa-light chain enhancer of activated B cells; NO: Nitric oxide; NSCLC: Non-small cell lung cancer; P53: Protein 53; PDK1: Pyruvate dehydrogenase kinase 1; PI3K: Phosphosphatidylinositol-3-kinase; PIP2: Phosphatidylinositol 4,5-bisphosphate; PIP3: Phosphatidylinositol-3,4,5-triphosphate; PTEN: Phosphatase and tensin homolog; RHO: Ras homolog; RTKs: Receptor tyrosine kinases; TSC: Tuberous sclerosis complex; VEGF: Vascular endothelial growth factor.

Text mining of the figure suggests these Homo sapiens genes: PTEN, BAD, CASP9, MDM2, RHO, PDK1, TSC1, FOXO1, FOXO3, TSC2, RHEB, RAD51, CHEK1
